MNXR171537: reaction in the MetaNetX namespace

Reaction: an N-(acyl)-sphingosylphosphoethanolamine (MNXM1089569) = ethanolamine (MNXM218) + an N-(acyl)-sphingosyl-1,3-cyclic phosphate (MNXM743138)
Mass and charge balanced.

The same reaction in each source database:
- Rhea 60648: an N-(acyl)-sphingosylphosphoethanolamine = an N-(acyl)-sphingosyl-1,3-cyclic phosphate + ethanolamine
